Automatic matches of the figure's words to Homo sapiens gene names (unchecked): CES1, SLC38A5, SLC38A3, ALOX12

Caption: Biosynthetic pathways of oxidized phospholipids. (1) The classical pathway involves the action of PLA2 on membrane phospholipids, releasing sn-2 PUFA which are oxygenated by cyclooxygenases (COXs), lipoxygenases (LOXs), and cytochrome P450s (CYPs) then re-esterified. *Oxygenated PUFA can be also be esterified with plasmalogen lysophospholipids (2) Direct oxygenation of membrane phospholipids by 15-LOXs. (3) 15-LOX-mediated oxygenation of PUFA in cholesteryl esters followed by hydrolysis of oxygenated PUFA provides substrates for the classical pathway. (4) An alternative pathway involves the action of PLA1, forming 2-PUFA-lysophospholipids which are oxygenated by COX-2, 12S-LOX, and 15-LOXs then re-esterified with FA. (5) Cytochrome c releases 2-PUFA-lysophospholipids by cleaving the vinyl ether bond in plasmalogen phospholipids, providing substrates for the alternative pathway. PLA, Phospholipase A; oxPUFA, oxygenated PUFA; ACS, acyl-CoA synthase; CE, cholesteryl ester; CEH, neutral cholesterol ester hydrolase; FA, fatty acid/acyl; lysoPL, lysophospholipid.
Paper: The Biosynthesis of Enzymatically Oxidized Lipids. Ali A. Hajeyah, et al. Front Endocrinol (Lausanne). 2020;11:591819. PMC7711093, Figure 7
Pathway figure: Biosynthetic pathways of oxidized phospholipids
